Glycolysis in Moritella marina (Vibrio marinus)

Class: Carbohydrate degradation

Sub-pathway: D-glyceraldehyde 3-phosphate from glycerone phosphate
Step 1 of 1: Triosephosphate isomerase, gene tpiA, UniProt P50921, EC 5.3.1.1
  D-glyceraldehyde 3-phosphate = dihydroxyacetone phosphate [RHEA:18585] PMID:9442062
  Location: Cytoplasm
  Evidence for the pathway: by sequence model
